Coenzyme A biosynthesis in Shewanella piezotolerans (strain WP3 / JCM 13877)

Class: Cofactor biosynthesis

Sub-pathway: CoA from (R)-pantothenate
Step 1 of 5: Pantothenate kinase, gene coaA (swp_1994), UniProt B8CNB7, EC 2.7.1.33
  (R)-pantothenate + ATP = (R)-4'-phosphopantothenate + ADP + H(+) [RHEA:16373]
  Location: Cytoplasm
  Evidence for the pathway: by sequence model
Step 4 of 5: Phosphopantetheine adenylyltransferase, gene coaD (swp_4995), UniProt B8CVD4, EC 2.7.7.3
  (R)-4'-phosphopantetheine + ATP + H(+) = 3'-dephospho-CoA + diphosphate [RHEA:19801]
  Cofactors: Mg(2+)
  Location: Cytoplasm
  Function: Reversibly transfers an adenylyl group from ATP to 4'-phosphopantetheine, yielding dephospho-CoA (dPCoA) and pyrophosphate.
  Evidence for the pathway: by sequence model
